Pathway figure: An example of the complexity of p21‐activated kinase (Pak1) signaling in a ventricular cardiac myocyte
Paper: p21‐Activated Kinase 1 (Pak1) as an Element in Functional and Dysfunctional Interplay Among the Myocardium, Adipose Tissue, and Pancreatic Beta Cells. Paola C. Rosas, et al. Compr Physiol. 2025 Mar 10;15(2). PMC11894248, F3
Candidate Homo sapiens genes, from OCR of the figure and alias matching: RHO, CDC42, PAK1, CP, SRF

Caption: An example of the complexity of p21‐activated kinase (Pak1) signaling in a ventricular cardiac myocyte. Illustrated are the multiple pathways of signaling with the activation of Pak1. Included are signaling to actin polymerization via cofilin and LIMK (LIM kinase) and to integrins in the costamere complex, including vinculin (Vin), paxillin (Pax), focal adhesion kinase (FAK), contiguous with the extracellular matrix (ECM), and signaling networks (via tensin and tailin). Noted also is the dystroglycan/sarcoglycan complex, which is linked to these networks and dysferlin/caveolin at the t‐tubules. Other mechano‐sensitive elements are shown in a network of stress sensors, including microtubules and Z‐disk (with docked signaling molecules, one of which is Pak1 in the inactivated state). Major proteins controlling sarcomere mechanics are cardiac myosin‐binding protein C (c‐MyBP‐C) and troponin I (cTnI). The illustration depicts membrane (LTCC, L‐type Ca‐channels) and sarcoplasmic reticulum ryanodine release channels (RYR), the sarco‐endoplasmic Ca‐Pump (SERCA2a) and phospholamban (PLB) all of which control excitation and Ca‐fluxes to and from the myofilaments and area regulated by protein kinase A and protein phosphatase 2A. Green arrows indicate activating and inhibiting pathways to these cellular organelles. Also indicated is Pak1 nuclear signaling via Akt, MKK7, JNK, SRF, calcineurin, and in the Hippo pathway via YAP (yes associated protein). See text for discussion of these regulatory mechanisms and an expanded section on Hippo signaling
